Pathway: L-leucine biosynthesis
Organism: Hapsidospora chrysogena (Acremonium chrysogenum)

Class: Amino-acid biosynthesis

Sub-pathway: L-leucine from 3-methyl-2-oxobutanoate
Step 3 of 4: 3-isopropylmalate dehydrogenase, gene LEU2, UniProt Q12545, EC 1.1.1.85
  (2R,3S)-3-isopropylmalate + NAD(+) = 4-methyl-2-oxopentanoate + CO2 + NADH [RHEA:32271]
  Cofactors: Mg(2+), Mn(2+)
  Location: Cytoplasm
